Reaction: L-Glutamate + Acetyl-CoA <-> Coenzyme A + N-Acetyl-L-glutamate (SABIO-RK)

Escherichia coli: amino-acid N-acetyltransferase (EC 2.3.1.1).
  L-Glutamate + Acetyl-CoA => Coenzyme A + N-Acetyl-L-glutamate; rate law Michaelis-Menten; recombinant; pH 9, 30 °C; concentration(Acetyl-CoA) 0.002 M, Km(L-Glutamate) 0.00265 ± 0.00016 M, concentration(L-Glutamate) 0.0002 to 0.02 M
Escherichia coli: amino-acid N-acetyltransferase (EC 2.3.1.1), argA (P0A6C5). Source: Continuous spectrophotometric assays for three regulatory enzymes of the arginine biosynthetic pathway (PMID 17651682).
  Acetyl-CoA + L-Glutamate => Coenzyme A + N-Acetyl-L-glutamate; rate law Michaelis-Menten; recombinant; pH 9, 30 °C; concentration(Acetyl-CoA) 0.0001 to 0.01 M, Km(Acetyl-CoA) 0.00047 ± 7e-05 M, concentration(L-Glutamate) 0.01 M
Geobacillus stearothermophilus: amino-acid N-acetyltransferase (EC 2.3.1.1), argJ (Q07908). Source: Characterization and kinetic mechanism of mono- and bifunctional ornithine acetyltransferases from thermophilic microorganisms (PMID 10931207).
  Acetyl-CoA + L-Glutamate => N-Acetyl-L-glutamate + Coenzyme A; rate law Michaelis-Menten; recombinant; pH 8, 75 °C; concentration(Acetyl-CoA) 0.0005 to 0.0025 M, Vmax 4.167e-05 mol s^-1 g^-1, concentration(L-Glutamate) 0.01 M, Km(Acetyl-CoA) 0.0009 M
Mus musculus: carbamoyl-phosphate synthase (ammonia) (EC 6.3.4.16), Cps1 (Q8C196). Source: Two carbamyl phosphate synthetases of mammals: specific roles in control of pyrimidine and urea biosynthesis (PMID 4347313).
  L-Glutamate + Acetyl-CoA => N-Acetyl-L-glutamate + Coenzyme A; tissue spleen; pH 7.5, 37 °C; Km(L-Glutamate) 0.0018 M, concentration(L-Glutamate) 0 to 0.004 M, Km(Acetyl-CoA) 0.0003 M, concentration(Acetyl-CoA) 0 to 0.001 M
Mycobacterium tuberculosis: amino-acid N-acetyltransferase (EC 2.3.1.1), argA (O33289). Source: Functional characterization of a novel ArgA from Mycobacterium tuberculosis (PMID 15838030).
  Acetyl-CoA + L-Glutamate => N-Acetyl-L-glutamate + Coenzyme A
  values for wildtype, pH 8.0, 25.0 °C: kcat/Km(L-Glutamate) 2.083 M^-1 s^-1
Rattus norvegicus: amino-acid N-acetyltransferase (EC 2.3.1.1). Source: Modulation of the Activity of Rat Liver Acetylglutamate Synthase by pH and Arginine Concentration (PMID 4062297).
  Acetyl-CoA + L-Glutamate => N-Acetyl-L-glutamate + Coenzyme A; tissue liver; activated by Arginine; pH 7.5, 25 °C; concentration(Acetyl-CoA) 0.001 M, concentration(Arginine) 0.0001 M, Km(L-Glutamate) 0.0021 M
  L-Glutamate + Acetyl-CoA => Coenzyme A + N-Acetyl-L-glutamate; tissue liver; activated by Arginine; pH 7.5, 25 °C; Km(Acetyl-CoA) 0.00038 M, concentration(Arginine) 0.0001 M, concentration(L-Glutamate) 0.004 M, concentration(Acetyl-CoA) 0.00025 to 0.002 M
  L-Glutamate + Acetyl-CoA => Coenzyme A + N-Acetyl-L-glutamate; tissue liver; activated by Arginine; pH 7.5, 25 °C; concentration(Arginine) 0 to 2.5e-05 M, concentration(L-Glutamate) 0.004 M, Km(Acetyl-CoA) 2.5e-06 M, concentration(Acetyl-CoA) 0.001 M
Rattus norvegicus: amino-acid N-acetyltransferase (EC 2.3.1.1). Source: Subcellular localization and properties of N-acetylglutamate synthase in rat small intestinal mucosa (PMID 7287652).
  L-Glutamate + Acetyl-CoA => Coenzyme A + N-Acetyl-L-glutamate; tissue intestinal mucosa; rate law Michaelis-Menten; pH 8.5, 25 °C; concentration(Acetyl-CoA) 0.002 M, Vmax 5.267e-10 mol s^-1 g^-1, Km(L-Glutamate) 0.0025 M, concentration(L-Glutamate) 0 to 0.0075 M, specific enz. activity 1.817e-12 ± 3.167e-13 mol s^-1 g^-1
  L-Glutamate + Acetyl-CoA => Coenzyme A + N-Acetyl-L-glutamate; tissue intestinal mucosa; rate law Michaelis-Menten; pH 8.5, 25 °C; Vmax 5.267e-10 mol s^-1 g^-1, specific enz. activity 1.817e-12 ± 3.167e-13 mol s^-1 g^-1, Km(Acetyl-CoA) 0.0008 M, concentration(L-Glutamate) 0.0075 M, concentration(Acetyl-CoA) 0 to 0.002 M
  Acetyl-CoA + L-Glutamate => Coenzyme A + N-Acetyl-L-glutamate; tissue intestinal mucosa; activated by L-Arginine; concentration(L-Glutamate) 0.0075 M, concentration(L-Arginine) 0 to 0.002 M, concentration(Acetyl-CoA) 0.002 M, EC50(L-Arginine) 0.0004 M
Streptomyces hygroscopicus: phosphinothricin acetyltransferase (EC 2.3.1.183), bar (P16426). Source: Characterization of the herbicide-resistance gene bar from Streptomyces hygroscopicus (PMID 16453790).
  Acetyl-CoA + L-Glutamate => Coenzyme A + N-Acetyl-L-glutamate; recombinant; pH 7.5, 22 °C; Km(L-Glutamate) 0.24 M, concentration(Acetyl-CoA) 0.0001 M
Thermotoga neapolitana: amino-acid N-acetyltransferase (EC 2.3.1.1), argJ (Q9Z4S1). Source: Characterization and kinetic mechanism of mono- and bifunctional ornithine acetyltransferases from thermophilic microorganisms (PMID 10931207).
  L-Glutamate + Acetyl-CoA => Coenzyme A + N-Acetyl-L-glutamate; rate law Michaelis-Menten; recombinant; pH 7.5, 90 °C; Vmax 0.0001283 mol s^-1 g^-1, concentration(L-Glutamate) 0.01 M, concentration(Acetyl-CoA) 0.0005 to 0.0025 M, Km(Acetyl-CoA) 0.0024 M